Organism: Homo sapiens

Receptors in cell-cell communication lists:
CCR 2/3/5: listed by Kirouac 2010

Ligand: CCL8 (MCP-2)